Role of Aim2 protein in non lupus-prone and lupus-prone strains of mice in the regulation of type I IFNs production
Absent in Melanoma 2 proteins in SLE. Divaker Choubey, et al. Clin Immunol. ;176:42-48. PMC5346332, F3

Role of Aim2 protein in non lupus-prone and lupus-prone strains of mice in the regulation of type I IFNs production. Left panel: Bone marrow-derived macrophages (BMDMs) from non lupus-prone strains of mice such as C57BL/6 express higher levels of Aim2 protein as compared with p202 protein. Upon sensing cytosolic DNA, the Aim2 protein in BMDMs activates the Aim2 inflammasome, resulting in activation of caspase-1, proteolytic cleavage of pro-IL-1β and pro-IL-18, and secretion of mature IL-1β and IL-18. Additionally, activation of caspase-1 also results in cell death by pyroptosis, which prevents the production of type I IFNs through activation of the STING-TBK1-IRF3 pathway (see ). Right panel: BMDMs from lupus-prone strains of mice such as (NZB x NZW)F1 express reduced levels of Aim2 protein as compared with p202 protein. Upon sensing cytosolic DNA, cytosolic DNA sensors such as cGAS or p202 activate the STING-TBK1-IRF3 pathway, resulting in an increased expression of type I IFNs and activation of a robust type I IFN response. Accordingly, BMDMs from Aim2-deficient mice produced higher constitutive levels of IFN-β and activated a type I IFN response []. Similarly, BMDMs from Aim2 heterozygous or Aim2-deficient mice activated a type I IFN response and increased p202 protein levels.

Candidate Homo sapiens genes, from OCR of the figure and alias matching: AIM2, MICE, IFNAR1, IFNAR2, IRF3, TBK1, IRF9, IRF7
Candidate Mus musculus genes, from OCR of the figure and alias matching: Aim2, Ifnar1, Ifnar2, Ifna, Stat2, Irf3, Tbk1, Irf9, Irf7
